# Mul1 (mitochondrial ubiquitin ligase activator of NFKB 1)

Organism: Mus musculus
Source: UbiBrowser, known E3 ligase substrates

E3 family: RING

Substrates (2):
- Akt1 (Akt serine/threonine kinase 1): MUL1 (mitochondrial ubiquitin ligase activator of NFKB 1) also played a vital role in the lysosomal degradation of AKT by sequentially ubiquitinating AKT residues K284 to K214 for R-HSPA5-mediated autophagy; PMID 32164484
- Akt2 (Akt serine/threonine kinase 2): Moreover, the E3 ligase Mul1 played an essential role in BCAAs/BCKAs-mTORC2-induced Akt2 ubiquitin-dependent degradation; PMID 32184272
